# LAPTM5
Type: protein
Organism: Homo sapiens
Identifier: Q13571
Protein name: Lysosomal-associated transmembrane protein 5

Curated causal relations that act on it:
1. NEDD4 (E3 ubiquitin-protein ligase NEDD4) up-regulates the activity of LAPTM5 by ubiquitination.
  Evidence (PMID 17116753; Homo sapiens): These results suggest that LAPTM5 ubiquitination is mediated by Nedd4. Thus, Nedd4 promotes the recruitment of GGA3 to LAPTM5, allowing LAPTM5 translocation from the Golgi to the lysosome with the aid of GGA3.
2. ITCH (E3 ubiquitin-protein ligase Itchy homolog) destabilizes LAPTM5 by polyubiquitination.
  Evidence (PMID 22009753; Homo sapiens, HEK-293 cell): Here, we found that the level of LAPTM5 protein is regulated negatively by the degradation through ubiquitination by ITCH, an E3 ubiquitin ligase. ITCH directly binds to the PPxY motif of LAPTM5 via its WW domains and promotes ubiquitination through a HECT-type ligase domain.